IGO2 (SGD:S000007496)
Organism: Saccharomyces cerevisiae S288C
Type: Gene Ontology causal activity model

Annotated activities:
- IGO2 acts in positive regulation of mitotic cell cycle phase transition (part of cellular response to heat) [genetic interaction: PMID 23861665]
- IGO2 acts in positive regulation of G1 to G0 transition [genetic interaction: PMID 23273919]
- IGO2 acts in negative regulation of nuclear-transcribed mRNA catabolic process, deadenylation-dependent decay [genetic interaction: PMID 20471941]
Other statements:
- IGO2 (located in cytoplasm) [high throughput direct assay: PMID 14562095]
- IGO2 (located in nucleus) [high throughput direct assay: PMID 14562095]